Organism: Mus musculus

Receptors in cell-cell communication lists:
- A0A0A6YXN8: listed by OmniPath ligrecextra; PMID 32196115
- Gp1ba (Platelet glycoprotein Ib alpha chain): listed by OmniPath ligrecextra; stimulation; PMID 2690940, 12087105, 15039442, 12183630, 17145710, 6336654, 7690774, 15665869, 24391089, 19286885
- Itga2b (Integrin alpha-IIb): listed by OmniPath ligrecextra; stimulation; PMID 31035301, 1737795, 30305279
- Itgb3 (Integrin beta-3): listed by OmniPath ligrecextra; stimulation; PMID 30305279, 1737795, 2545728
- Selp (P-selectin): listed by OmniPath ligrecextra; PMID 16418330
- Sirpa (Tyrosine-protein phosphatase non-receptor type substrate 1): listed by OmniPath ligrecextra; PMID 32196115
- Tnfrsf11b (Tumor necrosis factor receptor superfamily member 11B): listed by OmniPath ligrecextra; PMID 15799029

Ligand: E9QPU1